Relations of Homo sapiens TCF21 in Comparative Toxicogenomics Database, through Pathway Commons
Pathway Commons computed the links between genes from records about chemicals. Many just mean that two genes share a chemical or a treatment in the cited papers.

TCF21 has its expression controlled by ESR2 [PMID 20404318].
TCF21 is affected by 17beta-estradiol [PMID 20404318]; 8-Br-cAMP [PMID 20147733]; CGP 52608 [PMID 28238834]; Resveratrol [PMID 23557933]; Vitamin E [PMID 19244175]; aflatoxin B1 [PMID 30157460]; all-trans-retinoic acid [PMID 21934132]; arsenite(3-) [PMID 23974009]; benzo[a]pyrene [PMID 27901495]; bisphenol A [PMID 31601247]; carmustine [PMID 15980968]; cytarabine [PMID 21198554]; doxorubicin [PMID 29803840]; entinostat [PMID 27188386]; genistein [PMID 25214829]; kojic acid [PMID 16595896]; methotrexate [PMID 17400583]; methylmercury chloride [PMID 23179753]; propanal [PMID 26079696]; valproic acid [PMID 25979313].
TCF21 is in a complex with RORA.